One subsystem of OptFlux repository model iBP722, a genome-scale metabolic model of an organism that the file does not name: 1 reaction and 1 gene.
The model file names no subsystems; reactions are grouped by the subsystem or pathway that their identifiers have in BiGG, VMH, KEGG or MetaCyc, so a group may be only a fragment of its pathway.

- H+ + Carbonic acid <-> Water + CO2 in the cytosol. carbonate hydro-lyase (carbon-dioxide-forming) (EC 4.2.1.1), encoded by Asuc_1199.

Subsystem: Butanoate metabolism